Organism: Methanospirillum hungatei JF-1 (strain ATCC 27890 / DSM 864 / NBRC 100397 / JF-1)

Sub-pathway: FAD from FMN
Step 1 of 1: FAD synthase, gene ribL (Mhun_2404), UniProt Q2FT79, EC 2.7.7.2
  FMN + ATP + H(+) = FAD + diphosphate [RHEA:17237]
  Cofactors: a divalent metal cation
  Function: Catalyzes the transfer of the AMP portion of ATP to flavin mononucleotide (FMN) to produce flavin adenine dinucleotide (FAD) coenzyme.
  Evidence for the pathway: by sequence model

Pathway: FAD biosynthesis (cofactor biosynthesis) in Methanospirillum hungatei JF-1 (strain ATCC 27890 / DSM 864 / NBRC 100397 / JF-1).
